Caption: The strategy of metabolic engineering of the PII(I86N) protein in Synechocystis sp. PCC 6803 for arginine/cyanophycin overproduction. The conversion of N-acetylglutamate (Ac-Glu) to N-acetylglutamate-phosphate (Ac-Glu-P) is the rate-limiting step in the cyclic arginine synthesis pathway and is catalyzed by NAGK. NAGK activity is controlled by complex formation with the PII protein, which senses the nitrogen status by 2-oxogluterate (2-OG) binding. In the wild-type, unbound NAGK has low activity (dashed line) and is highly susceptible to arginine feedback inhibition, whereas NAGK bound to the PII protein has high activity (solid black line) and much less sensitive towards arginine. The PII(I86N) variant of strain BW86 (in orange box) permanently binds to NAGK and strongly increases its activity (solid orange line) and relieves arginine feedback inhibition. When excess arginine (Arg) is produced cyanophycin is synthesized from arginine and aspartate (Asp in red)
Paper: Metabolic pathway engineering using the central signal processor PII. Björn Watzer, et al. Microb Cell Fact. 2015;14:192. PMC4660640, F1
Pathway figure: The strategy of metabolic engineering of the PII(I86N) protein in Synechocystis sp
